Organism: Homo sapiens
Source: CollecTRI2
Regulator class: DNA-binding transcription factor
Content: signed links from curated resources and from text mining of abstracts (ExTRI2); counts in brackets are statements of an increase or a decrease

Activated targets (10):
- BCL2L2 (BCL2 like 2): ExTRI2; PMID 19766102
- CDKN1A (cyclin dependent kinase inhibitor 1A): GEREDB; PMID 11782967
- GAP43 (growth associated protein 43): GOA, GEREDB (2 up, 0 down); PMID 12562512
- GPX1 (glutathione peroxidase 1): ExTRI2; PMID 20517466
- KIF5B (kinesin family member 5B): ExTRI2, GEREDB; PMID 19743964
- ME1 (malic enzyme 1): NTNU Curated; PMID 12562512
- PRDX5 (peroxiredoxin 5): ExTRI2; PMID 20517466
- SOD2 (superoxide dismutase 2): ExTRI2; PMID 20517466
- TFAM (transcription factor A, mitochondrial): ExTRI2; PMID 22814253
- YBX1 (Y-box binding protein 1): ExTRI2; PMID 19225866

Repressed targets (6):
- FBXO7 (F-box protein 7): ExTRI2; PMID 27497298
- GPX3 (glutathione peroxidase 3): ExTRI2 (2 up, 1 down); PMID 22466292
- PINK1 (PTEN induced kinase 1): ExTRI2; PMID 20517466
- PPARGC1A (PPARG coactivator 1 alpha): ExTRI2; PMID 20517466
- SIRT1 (sirtuin 1): ExTRI2; PMID 20517466
- TXNL1 (thioredoxin like 1): ExTRI2 (2 up, 1 down); PMID 22466292

Targets with no sign in the literature, given a positive sign by the database's default rules (4):
- GAL (galanin and GMAP prepropeptide): GEREDB; PMID 18721803
- PCSK6 (proprotein convertase subtilisin/kexin type 6): ExTRI2; PMID 11736660
- PDYN (prodynorphin): GEREDB; PMID 18721803
- PLPPR4 (phospholipid phosphatase related 4): ExTRI2; PMID 21805347

Regulator: NEUROD6 (neuronal differentiation 6)
